Pathway: L-lysine biosynthesis via DAP pathway
Organism: Gillisella ampelina (strain ATCC BAA-846 / DSM 112012 / S4) (Agrobacterium vitis)

Class: Amino-acid biosynthesis

Sub-pathway: (S)-tetrahydrodipicolinate from L-aspartate
Step 4 of 4: 4-hydroxy-tetrahydrodipicolinate reductase, gene dapB (Avi_0237), UniProt B9JYQ3, EC 1.17.1.8
  (S)-2,3,4,5-tetrahydrodipicolinate + NAD(+) + H2O = (2S,4S)-4-hydroxy-2,3,4,5-tetrahydrodipicolinate + NADH + H(+) [RHEA:35323]
  (S)-2,3,4,5-tetrahydrodipicolinate + NADP(+) + H2O = (2S,4S)-4-hydroxy-2,3,4,5-tetrahydrodipicolinate + NADPH + H(+) [RHEA:35331]
  Location: Cytoplasm
  Evidence for the pathway: by sequence model

Sub-pathway: LL-2,6-diaminopimelate from (S)-tetrahydrodipicolinate (succinylase route)
Step 1 of 3: 2,3,4,5-tetrahydropyridine-2,6-dicarboxylate N-succinyltransferase, gene dapD (Avi_0473), UniProt B9JZL8, EC 2.3.1.117
  (S)-2,3,4,5-tetrahydrodipicolinate + succinyl-CoA + H2O = (S)-2-succinylamino-6-oxoheptanedioate + CoA [RHEA:17325]
  Location: Cytoplasm
  Evidence for the pathway: by sequence model
Step 3 of 3: Succinyl-diaminopimelate desuccinylase, gene dapE (Avi_0474), UniProt B9JZL9, EC 3.5.1.18
  N-succinyl-(2S,6S)-2,6-diaminopimelate + H2O = (2S,6S)-2,6-diaminopimelate + succinate [RHEA:22608]
  Cofactors: Zn(2+), Co(2+)
  Function: Catalyzes the hydrolysis of N-succinyl-L,L-diaminopimelic acid (SDAP), forming succinate and LL-2,6-diaminopimelate (DAP), an intermediate involved in the bacterial biosynthesis of lysine and meso-diaminopimelic acid, an essential component of bacterial cell walls.
  Evidence for the pathway: by sequence model

Sub-pathway: DL-2,6-diaminopimelate from LL-2,6-diaminopimelate
Step 1 of 1: Diaminopimelate epimerase, gene dapF (Avi_4198), UniProt B9JUB9, EC 5.1.1.7
  (2S,6S)-2,6-diaminopimelate = meso-2,6-diaminopimelate [RHEA:15393]
  Location: Cytoplasm
  Evidence for the pathway: by sequence model
